CPSF3: pathway-derived functional interactions
Reactome functional interaction network. Organism: Homo sapiens.

CPSF3 is acted on by [activation, same complex, shared input] CSTF2, CSTF3.
CPSF3 is acted on by [activation] AAAS, NDC1, NUP107, NUP133, NUP153, NUP155, NUP160, NUP188, NUP205, NUP210, NUP214, NUP35, NUP37, NUP42, NUP43, NUP50, NUP54, NUP58, NUP62, NUP85, NUP88, NUP93, NUP98, POM121, POM121C, RAE1, RANBP2, SEC13, SEH1L, TPR.
CPSF3 is acted on by [catalysis, same complex, shared input] CLP1, CPSF6, CPSF7, NUDT21, PCF11.
CPSF3 is functionally linked, without direction, to [same complex, shared input] ALYREF, CHTOP, CSTF1, CSTF2T, DDX39A, DDX39B, NCBP1, NCBP2, PABPN1, PAPOLA, POLDIP3, SARNP, THOC1, THOC2, THOC3, THOC5, THOC6, THOC7, ZC3H11A.
CPSF3 is functionally linked, without direction, to [same complex] AQR, BCAS2, BUD31, CASC3, CCAR1, CD2BP2, CDC40, CDC5L, CHERP, CPSF1, CPSF2, CPSF4, CRNKL1, CTNNBL1, CWC15, CWC22, CWC25, CWC27, DDX23, DDX42, DDX46, DDX5, DHX15, DHX16, DHX38, DHX9, DNAJC8, EFTUD2, EIF4A3, ELAVL1, ELAVL2, FIP1L1, FUS, GPKOW, GTF2F1, GTF2F2, HNRNPA0, HNRNPA1, HNRNPA2B1, HNRNPA3, HNRNPC, HNRNPD, HNRNPF, HNRNPH1, HNRNPH2, HNRNPK, HNRNPL, HNRNPM, HNRNPR, HNRNPU, HNRNPUL1, HSPA8, ISY1, MAGOH, MAGOHB, PCBP1, PCBP2, PHF5A, PLRG1, POLR2A, POLR2B, POLR2C, POLR2D, POLR2E, POLR2F, POLR2G, POLR2H, POLR2I, POLR2J, POLR2K, POLR2L, PPIE, PPIL1, PQBP1, PRCC, PRPF19, PRPF6, PRPF8, PTBP1, PUF60, RBM17, RBM22, RBM5, RBM8A, RBMX, RNPS1, SF3A1, SF3A2, SF3A3, SF3B1, SF3B2, SF3B3, SF3B4, SF3B5, SF3B6, SLU7, SMNDC1, SNRNP200, SNRNP40, SNRPA1, SNRPB, SNRPB2, SNRPD1, SNRPD2, SNRPD3, SNRPE, SNRPF, SNRPG, SNRPN, SNW1, SRRM1, SRRM2, SRRT, SRSF1, SRSF11, SRSF2, SRSF3, SRSF4, SRSF5, SRSF6, SRSF7, SRSF9, SUGP1, SYMPK, TXNL4A, U2AF1, U2AF1L4, U2AF2, U2SURP, UPF3B, WBP11, WDR33, XAB2, YBX1.
CPSF3 is functionally linked, without direction, to [shared input] NXF1.